Ankrah2021 - Genome scale metabolic model of Drosophila gut microbe Acetobacter fabarum (BioModels MODEL2002040002): Ubiquinone and other terpenoid-quinone biosynthesis
Organism: Acetobacter fabarum
1 reaction and 3 genes.

1. S-adenosylmethione:2-demthylmenaquinole methyltransferase (menaquinone 8), EC 2.1.1.163, 1.6.5.2
   2-Demethylmenaquinol 8 + S-Adenosyl-L-methionine => S-Adenosyl-L-homocysteine + H+ + Menaquinol 8  (cytoplasm)
   Genes: (HK20_01650 or HK20_06775) and HK20_06890